Pathway figure: An example of combined analysis of three identified regulatory modules
Paper: Computational identification of hepatitis C virus associated microRNA-mRNA regulatory modules in human livers. Xinxia Peng, et al. BMC Genomics. 2009;10:373-373. PMC2907698, F4
Automatic matches of the figure's words to Homo sapiens gene names (unchecked): NFATC2, BAD, BAX, BCL2, BRAF, BID, FAS, RHO, CALM2, PTEN, EGFR, DUSP4, PCNA, GRB2, PRKX, ATF2, JUND, BORA, JUN, MAX
Automatic matches of the figure's words to Mus musculus gene names (unchecked): Nfatc2, Bad, Bax, Bcl2, Braf, Bid, Fas, Rho, Calm2, Pten, Egfr, Dusp4, Pcna, Grb2, Prkx, Atf2, Jund, Bora, Jun, Max

Caption: An example of combined analysis of three identified regulatory modules. Schema showing the relationships among module 4, 27, and 28 in Table 2. miRNAs are in red, and mRNA targets are in turquoise (miR-215), or in yellow (miR-215 and miR-16), or in green (miR-16). B. Combined overview of three modules, including miR-215, miR-16, and 86 miR-215 targets and 191 miR-16 targets (21 targets in common). C. An overview of the network expanded from B, by adding protein interaction partners of targets (black dots). Lines indicate protein interaction or miRNA-mRNA regulation. D. A sub-network in (C). Shown are genes in significantly enriched (p-value < 0.01), and HCV associated (manually selected based on literatures) KEGG pathways, including Cell cycle, Apoptosis, P53, MAPK, Insulin, Focal adhesion, Jak-Stat, TGF-beta, Toll-like. Each pathway had at least 10 member genes, including 2 or more predicted targets in (C).
